Curated chemical-gene interactions, Comparative Toxicogenomics Database
Organism: Ovis aries

Effects on cell and tissue processes:
- the compound inhibits the reaction [alpha-xenorhabdolysin, Xenorhabdus nematophila results in increased positive regulation of cytolysis], in Erythrocytes (PMID 12441337)

Compound: tetrabutylammonium (MeSH C009405)
